Text mining of the figure suggests these Homo sapiens genes: CTNNB1, SLIT2, ROBO1, VHL

Caption: Classical mechanisms of neovascularization. A: Classical Wnt pathway. When there is no Wnt signal, LRP, Frizzled, DV1 and Axin are closely combined with β-catenin. In the presence of Wnt signaling, the complex disintegrates, and β-catenin enters the nucleus, binds to TCF/LEF, transcribes multiple downstream signals such as c-Myc and ultimately promotes neovascularization; B: Under normoxic conditions, hypoxia-inducible factor (HIF)-α inhibits the binding of cAMP-response element binding protein (CREB) and P300, which causes hydroxylation of HIF, then leads to proteasome degradation and inactivation after VHL ubiquitination. When hypoxia occurs, prolyl hydroxylase domains become inactive, allowing HIF-α to migrate to the nucleus, where it dimerizes with HIF-β. The dimer binds to the hypoxia response elements of specific genes in DNA, transcribes thousands of genes such as vascular endothelial growth factor (VEGF) and promotes neovascularization; C: High glucose induces Slit2/Roundabout 1 (Robo1) binding, and Robo1 inhibits the activation of phosphatidylinositol 3kinase (PI3K) /protein kinase B (Akt) and HIF-1α/VEGF signaling pathway and inhibits angiogenesis. PI3K inhibitors also inhibit the HIF-1α/VEGF signaling pathway. After activation of the PI3K/Akt signaling pathway, a variety of cytokines including VEGF will be transcribed to promote angiogenesis.
Paper: Advances in neovascularization after diabetic ischemia. Yue Cai, et al. World J Diabetes. 2022 Nov 15;13(11):926-939. PMC9693741, F2
Pathway figure: Advances in neovascularization after diabetic ischemia
